Reaction: N-acetyl-D-galactosamine (MNXM1105933) + 2 sulfate (MNXM58) + Chondroitin sulfate E (GalNAc4,6diS-GlcA), degradation product 3 (MNXM8410) = Chondroitin sulfate E (GalNAc4,6diS-GlcA), free chain (MNXM8413) + 3 H2O (WATER)
Not balanced or not checked.
Compounds:
- N-acetyl-D-galactosamine (MNXM1105933; chebi:28037), C8H15NO6, charge 0, SMILES CC(=O)N[C@H]1C(O)O[C@H](CO)[C@H](O)[C@@H]1O
- sulfate (MNXM58; chebi:16189), O4S, charge -2, SMILES O=S(=O)([O-])[O-]
- Chondroitin sulfate E (GalNAc4,6diS-GlcA), degradation product 3 (MNXM8410; biggM:cs_e_deg3)
- Chondroitin sulfate E (GalNAc4,6diS-GlcA), free chain (MNXM8413; biggM:cs_e)
- H2O (WATER; mnx:WATER), H2O, charge 0, SMILES [H]O[H]

The same reaction in each source database:
- BiGG: N-Acetyl-D-galactosamine + Chondroitin sulfate E (GalNAc4,6diS-GlcA), degradation product 3 + 2 H+ + 2 Sulfate = Chondroitin sulfate E (GalNAc4,6diS-GlcA), free chain + 3 H2O H2O

Names: Beta-N-acetylhexosaminidase A, lysosomal

Source identifiers: BiGG NACHEXA7ly
MetaNetX MNXR101855
